Pathway figure: Molecular mechanisms driving DNPC pathogenesis and therapeutic resistance
Paper: Deciphering double-negative prostate cancer: from aggressive subtype to novel therapeutic paradigms. Jie Wang, et al. Cell Commun Signal. 2026;24(NA). PMC13137589, F1
Automatic matches of the figure's words to Homo sapiens gene names (unchecked): FASN, ACLY, CCR2, CCL2, PRC1, HRAS, PROX1, CCR4, TAM, DKK1, CRKL, FRS2, ID2, PRRX2, CDK4, CDK6, ID1, MYC

Caption: Molecular mechanisms driving DNPC pathogenesis and therapeutic resistance. a Epigenetic and transcriptional regulation drives lineage plasticity. On the one hand, ADT induces or occurs concurrently with KMT2C mutation/loss which activates TET enzymes, leading to PROX1 promoter demethylation and consequent PROX1 overexpression. PROX1 interacts with HDAC complexes, suppressing apoptosis and enhancing cell survival. Concurrently, ADT combined with KMT2C mutation/loss decreases ASPP2 levels, resulting in increased SREBP1c and Delta Np63 expression. Delta Np63 drives FASN activity and facilitates HRAS palmitoylation, leading to constitutive activation of MAPK signaling, thereby enabling DNPC transdifferentiation and ADT resistance. On the other hand, Pathologically activated PRC1 complex induces CCL2 expression. CCL2 binding to CCR2 and CCR4 receptors promotes infiltration of TAMs and MDSCs, establishing an immunosuppressive tumor microenvironment that enhances cancer stemness and self-renewal, facilitating metastasis. Concurrent DKK1 promoter demethylation contributes to NK cell functional inactivation. b Aberrant activation of compensatory signaling pathways in DNPC. Following ADT pressure, FGF ligands activate FGFR receptors, triggering a phosphorylation cascade involving RAF, MEK, and ERK. This signaling axis converges with parallel pathways: JNK-mediated phosphorylation and activation of STAT transcription factors, alongside UCH-L1-dependent stabilization of mTORC1 signaling. Upregulated regulators amplify oncogenic signaling while suppressing androgen-responsive genes. This signaling landscape culminates in increased activity of MYC oncogenic targets, CDK4/6-RB-E2F mediated cell cycle progression, and Bcl-2 dependent suppression of apoptosis, collectively driving DNPC cell survival and proliferation independently of androgen receptor signaling. DNPC double-negative prostate cancer, ADT androgen deprivation therapy, TAMs Tumor-Associated Macrophages, MDSCs Myeloid-Derived Suppressor Cells
